# Plasmin mediated activation of latent TGF-beta
KEGG network element N01460, Homo sapiens
Type: Reference

[Definition]
PLG -> FBN1 == LTBP1/3/4 // TGFB

[Steps]
1. PLG activates FBN1.
2. FBN1 forms a complex with LTBP1/3/4 (LTBP1, LTBP3, LTBP4).
3. LTBP1/3/4 has lost its interaction with TGFB (TGFB1, TGFB2, TGFB3).

[Genes]
  PLG; plasminogen (GeneID 5340)
  FBN1; fibrillin 1 (GeneID 2200)
  LTBP1; latent transforming growth factor beta binding protein 1 (GeneID 4052)
  LTBP3; latent transforming growth factor beta binding protein 3 (GeneID 4054)
  LTBP4; latent transforming growth factor beta binding protein 4 (GeneID 8425)
  TGFB1; transforming growth factor beta 1 (GeneID 7040)
  TGFB2; transforming growth factor beta 2 (GeneID 7042)
  TGFB3; transforming growth factor beta 3 (GeneID 7043)

[Network maps]
  TGFB signaling (nt06507)

[Pathways]
  TGF-beta signaling pathway (hsa04350)

[References]
  Hyytiainen M et al. Latent TGF-beta binding proteins: extracellular matrix association and roles in TGF-beta activation. Crit Rev Clin Lab Sci 41:233-64 (2004) doi:10.1080/10408360490460933
